4-Hydroxybutyryl-CoA (cpd07946) in ModelSEED biochemistry

formula C25H38N7O18P3S, charge -4, mass 850.0; SMILES CC(C)(COP(=O)([O-])OP(=O)([O-])OC[C@H]1O[C@@H](n2cnc3c(N)ncnc32)[C@H](O)[C@@H]1OP(=O)([O-])[O-])[C@@H](O)C(=O)NCCC(=O)NCCSC(=O)CCCO; InChIKey BAMBWCGEVIAQBF-CITAKDKDSA-J

Synonyms: 3'-phosphonatoadenosine 5'-{3-[(3R)-3-hydroxy-4-{[3-({2-[(4-hydroxybutanoyl)sulfanyl]ethyl}amino)-3-oxopropyl]amino}-2,2-dimethyl-4-oxobutyl] diphosphate}; 4-Hydroxybutanoyl-CoA; 4-hydroxybutanoyl-CoA; 4-hydroxybutyryl-CoA tetraanion; GHB-CoA(4-); gamma-hydroxybutyryl-CoA(4-)

KEGG C11062; MetaCyc 4-HYDROXY-BUTYRYL-COA; ChEBI 58574; BiGG 4hbutcoa

Formed in:
- Acetyl-CoA + 4-Hydroxybutanoate <=> Acetate + 4-Hydroxybutyryl-CoA (rxn03641, EC 2.8.3.-)
- Butyryl-CoA + 4-Hydroxybutanoate <=> Butyrate + 4-Hydroxybutyryl-CoA (rxn13713)
- ATP + CoA + 4-Hydroxybutanoate <=> PPi + AMP + 4-Hydroxybutyryl-CoA (rxn16139, EC 6.2.1.-, 6.2.1.40)
- ATP + CoA + 4-Hydroxybutanoate <=> ADP + Phosphate + 4-Hydroxybutyryl-CoA (rxn46479, EC 6.2.1.x)
Consumed in:
- 4-Hydroxybutyryl-CoA <=> H2O + 3-Butenoyl-CoA (rxn03642, EC 4.2.1.120)
- H+ + 4-Hydroxybutyryl-CoA + NADH-P-OR-NOP <=> CoA + 4-hydroxybutanal + NAD-P-OR-NOP (rxn23026)
- NADPH + H+ + 4-Hydroxybutyryl-CoA <=> NADP + CoA + 4-hydroxybutanal (rxn37164)
- NADH + H+ + 4-Hydroxybutyryl-CoA <=> NAD + CoA + 4-hydroxybutanal (rxn37165)
- 4-Hydroxybutyryl-CoA <=> H2O + Crotonyl-CoA (rxn43573, EC 4.2.1.120)
- O2 + 4-Hydroxybutyryl-CoA => H2O2 + OH-crotonyl-CoA (rxn46964)